Organism: Homo sapiens
Source: miRTarBase
Content: experimentally tested microRNA to target interactions; genes are those of the organism named

Repressed targets with strong evidence (2):
- CDK6 (cyclin dependent kinase 6): Luciferase reporter assay, Western blotting, qRT-PCR (site aaacgggugucuucuGUGCAUa); PMID 36755807
- SET (SET nuclear proto-oncogene): Flow, Luciferase reporter assay, qRT-PCR, Western blot; PMID 27330307

Weak evidence from CLASH, PMID 23622248 (8):
- ASXL2 (ASXL transcriptional regulator 2)
- COMMD4 (COMM domain containing 4)
- DCTN2 (dynactin subunit 2)
- MGAT5 (alpha-1,6-mannosylglycoprotein 6-beta-N-acetylglucosaminyltransferase)
- PITRM1 (pitrilysin metallopeptidase 1)
- RPS27 (ribosomal protein S27)
- RTF2 (replication termination factor 2)
- ZSWIM6 (zinc finger SWIM-type containing 6)

Weak evidence from HITS-CLIP, PMID 19536157 (2):
- TRDN (triadin)
- KCNJ6 (potassium inwardly rectifying channel subfamily J member 6)

Weak evidence from HITS-CLIP, PMID 21572407 (1):
CYP4F11

Weak evidence from HITS-CLIP, PMID 23313552 (2):
- AGBL5 (AGBL carboxypeptidase 5)
- LINC00632 (long independently transcribed non-coding RNA 632)

Weak evidence from HITS-CLIP, PMID 23824327 (13):
- C8orf33 (chromosome 8 open reading frame 33)
- EMP2 (epithelial membrane protein 2)
- FCN2 (ficolin 2)
- IL21R (interleukin 21 receptor)
- LRRC58 (leucine rich repeat containing 58)
- MRRF (mitochondrial ribosome recycling factor)
- MSI1 (musashi RNA binding protein 1)
- RBM3 (RNA binding motif protein 3)
- SIGLEC15 (sialic acid binding Ig like lectin 15)
- SOCS7 (suppressor of cytokine signaling 7)
- STARD7 (StAR related lipid transfer domain containing 7)
- TLCD2 (TLC domain containing 2)
- WSB1 (WD repeat and SOCS box containing 1)

Weak evidence from HITS-CLIP, PMID 24906430 (1):
TNIP3

Weak evidence from Microarray, qRT-PCR, PMID 22815788 (2):
B4GALT5, CRYBG1

Weak evidence from PAR-CLIP, HITS-CLIP, PMID 21572407 (1):
- EFCAB11 (EF-hand calcium binding domain 11)

Weak evidence from PAR-CLIP, PMID 20371350 (5):
CRK, NAA30, NPTXR, OIP5, SNRPD3

Weak evidence from PAR-CLIP, PMID 21572407 (10):
- CDC27 (cell division cycle 27)
- IBA57 (iron-sulfur cluster assembly factor IBA57)
- LINC00955 (long independently transcribed non-coding RNA 955)
- MTHFD2 (methylenetetrahydrofolate dehydrogenase (NADP+ dependent) 2, methenyltetrahydrofolate cyclohydrolase)
- PLCB1 (phospholipase C beta 1)
- PSMG1 (proteasome assembly chaperone 1)
- SMIM13 (small integral membrane protein 13)
- UGT2B10 (UDP glucuronosyltransferase family 2 member B10)
- ZBTB43 (zinc finger and BTB domain containing 43)
- ZNF460 (zinc finger protein 460)

Weak evidence from PAR-CLIP, PMID 22012620 (4):
- ELAVL2 (ELAV like RNA binding protein 2)
- KMO (kynurenine 3-monooxygenase)
- PLEKHB2 (pleckstrin homology domain containing B2)
- TMEM135 (transmembrane protein 135)

Weak evidence from PAR-CLIP, PMID 22291592 (2):
MANBAL, CSRP1

Weak evidence from PAR-CLIP, PMID 23446348 (12):
LYSMD3, NLGN4X, RPL4, SLC2A12, GTPBP2, ENTHD1, FRS2, TRIM72, CA12, SOD2, WDR82P1, NCAPG2

Weak evidence from PAR-CLIP, PMID 23592263 (3):
- PEG10 (paternally expressed 10)
- SSTR1 (somatostatin receptor 1)
- TBL1XR1 (TBL1X/Y related 1)

Weak evidence from PAR-CLIP, PMID 24398324 (1):
COL23A1

Weak evidence from PAR-CLIP, PMID 26701625 (2):
FSCN1 ZC3H12C

Weak evidence from PAR-CLIP, PMID 27292025 (3):
B2M SESN1 TOMM40L

microRNA: hsa-miR-502-3p
